Lipid IV(A) biosynthesis in Porphyromonas gingivalis (strain ATCC 33277 / DSM 20709 / CIP 103683 / JCM 12257 / NCTC 11834 / 2561)

Class: Glycolipid biosynthesis

Sub-pathway: lipid IV(A) from (3R)-3-hydroxytetradecanoyl-[acyl-carrier-protein] and UDP-N-acetyl-alpha-D-glucosamine
Step 6 of 6: Tetraacyldisaccharide 4'-kinase, gene lpxK (PGN_0679), UniProt B2RIK3, EC 2.7.1.130
  a lipid A disaccharide + ATP = a lipid IVA + ADP + H(+) [RHEA:67840]
  Evidence for the pathway: by sequence model
